Clonidine
Cavia, Comparative Toxicogenomics Database, MeSH D003000

Effects on cell and tissue processes:
- Clonidine inhibits the reaction [1-Methyl-3-isobutylxanthine results in increased lipid catabolic process], in Adipocytes (PMID 7910434)
